Caption: Structure of the gene and biosynthetic pathway of human BNP. Note that only a portion of proBNP is cleaved in the myocardium and then proBNP, mature BNP, and N-terminal proBNP are all secreted into the blood.
Paper: B-Type Natriuretic Peptide (BNP) Revisited—Is BNP Still a Biomarker for Heart Failure in the Angiotensin Receptor/Neprilysin Inhibitor Era?. Toshio Nishikimi, et al. Biology (Basel). 2022 Jul;11(7):1034. PMC9312360, F2
Pathway figure: B-Type Natriuretic Peptide (BNP) Revisited—Is BNP Still a Biomarker for Heart Failure in the Angiotensin Receptor/Neprilysin Inhibitor Era?
